SNX2 (sorting nexin 2)
Signalling relations curated in SPIKE. Organism: Homo sapiens.

- Interacts with: FNBP1 (Y2H) [PMID 17145710]; TSC22D1 (Y2H) [PMID 17145710]